iHN637: Fatty Acid  Biosynthesis
Organism: Clostridium ljungdahlii DSM 13528
53 reactions and 12 genes.

reaction | equation | compartment | EC | gene rule | PMID
Acetyl-CoA carboxylase | Acetyl-CoA + ATP + Bicarbonate → ADP + H+ + Malonyl CoA + Phosphate | cytosol | 6.4.1.2 | CLJU_RS20735 and CLJU_RS20740 and CLJU_RS20745 and CLJU_RS20755 | -
Malonyl-CoA-ACP transacylase | Acyl carrier protein + Malonyl CoA ⇌ CoA + Malonyl-[acyl-carrier protein] | cytosol | 2.3.1.85, 2.3.1.86, 2.3.1.0, 2.3.1.39, 2.3.1.- | CLJU_RS06285 and CLJU_RS20770 | -
3-oxoacyl-[acyl-carrier-protein] synthase (n-C16:1) | H+ + Malonyl-[acyl-carrier protein] + Cis-tetradec-7-enoyl-[acyl-carrier protein] (n-C14:1) → 3-oxo-cis-palm-9-eoyl-[acyl-carrier protein] + Acyl carrier protein + CO2 | cytosol | 2.3.1.41 | CLJU_RS20760 | -
3-oxoacyl-[acyl-carrier-protein] reductase (n-C16:1) | 3-oxo-cis-palm-9-eoyl-[acyl-carrier protein] + H+ + NADPH → (R)-3-hydroxy-cis-palm-9-eoyl-[acyl-carrier protein] + NADP+ | cytosol | 1.1.1.100 | CLJU_RS20765 or CLJU_RS17225 | -
3-hydroxyacyl-[acyl-carrier-protein] dehydratase (n-C16:1) | (R)-3-hydroxy-cis-palm-9-eoyl-[acyl-carrier protein] → H2O + Trans-3-cis-9-palmitoleoyl-[acyl-carrier protein] | cytosol | 4.2.1.61 | CLJU_RS20750 | -
Enoyl-[acyl-carrier-protein] reductase (NADH) (n-C16:1) | H+ + NADH + Trans-3-cis-9-palmitoleoyl-[acyl-carrier protein] → Cis-hexadec-9-enoyl-[acyl-carrier protein] (n-C16:1) + NAD+ | cytosol | 1.3.1.9 | CLJU_RS20775 | -
3-oxoacyl-[acyl-carrier-protein] synthase (n-C18:1) | H+ + Cis-hexadec-9-enoyl-[acyl-carrier protein] (n-C16:1) + Malonyl-[acyl-carrier protein] → 3-oxo-cis-vacc-11-enoyl-[acyl-carrier protein] + Acyl carrier protein + CO2 | cytosol | 2.3.1.179 | CLJU_RS20760 | -
3-oxoacyl-[acyl-carrier-protein] reductase (n-C18:1) | 3-oxo-cis-vacc-11-enoyl-[acyl-carrier protein] + H+ + NADPH → (R)-3-hydroxy-cis-vacc-11-enoyl-[acyl-carrier protein] + NADP+ | cytosol | 1.1.1.100 | CLJU_RS20765 or CLJU_RS17225 | -
3-hydroxyacyl-[acyl-carrier-protein] dehydratase (n-C18:1) | (R)-3-hydroxy-cis-vacc-11-enoyl-[acyl-carrier protein] → H2O + Trans-3-cis-11-vacceoyl-[acyl-carrier protein] | cytosol | 4.2.1.61 | CLJU_RS20750 | -
Enoyl-[acyl-carrier-protein] reductase (NADH) (n-C18:1) | H+ + NADH + Trans-3-cis-11-vacceoyl-[acyl-carrier protein] → NAD+ + Cis-octadec-11-enoyl-[acyl-carrier protein] (n-C18:1) | cytosol | 1.3.1.9 | CLJU_RS20775 | -
Acetyl-CoA ACP transacylase | Acyl carrier protein + Acetyl-CoA ⇌ Acetyl-ACP + CoA | cytosol | 2.3.1.180, 2.3.1.85, 2.3.1.86, 2.3.1.179, 2.3.1.-, 2.3.1.38, 2.3.1.41 | CLJU_RS06285 and CLJU_RS20780 | -
Beta-ketoacyl-ACP synthase | Acetyl-ACP + H+ + Malonyl-[acyl-carrier protein] → Acyl carrier protein + Acetoacetyl-ACP + CO2 | cytosol | 2.3.1.180, 2.3.1.85, 2.3.1.86, 2.3.1.179, 2.3.1.-, 2.3.1.41 | CLJU_RS20760 | -
3-oxoacyl-[acyl-carrier-protein] reductase (n-C4:0) | Acetoacetyl-ACP + H+ + NADPH ⇌ (3R)-3-Hydroxyacyl-[acyl-carrier protein] + NADP+ | cytosol | 1.1.1.100 | CLJU_RS17225 or CLJU_RS20765 | -
3-hydroxyacyl-[acyl-carrier-protein] dehydratase (n-C4:0) | (3R)-3-Hydroxyacyl-[acyl-carrier protein] → But-2-enoyl-[acyl-carrier protein] + H2O | cytosol | 4.2.1.58 | CLJU_RS20750 | -
Enoyl-[acyl-carrier-protein] reductase (NADH) (n-C4:0) | But-2-enoyl-[acyl-carrier protein] + H+ + NADH → Butyryl-ACP (n-C4:0ACP) + NAD+ | cytosol | 2.3.1.- | CLJU_RS20775 | -
3-oxoacyl-[acyl-carrier-protein] synthase (n-C6:0) | Butyryl-ACP (n-C4:0ACP) + H+ + Malonyl-[acyl-carrier protein] → 3-Oxohexanoyl-[acyl-carrier protein] + Acyl carrier protein + CO2 | cytosol | 2.3.1.86 | CLJU_RS20760 | -
3-oxoacyl-[acyl-carrier-protein] reductase (n-C6:0) | 3-Oxohexanoyl-[acyl-carrier protein] + H+ + NADPH ⇌ (R)-3-Hydroxyhexanoyl-[acyl-carrier protein] + NADP+ | cytosol | 2.3.1.86, 2.3.1.-, 2.3.1.85, 1.1.1.100 | CLJU_RS17225 or CLJU_RS20765 | -
3-hydroxyacyl-[acyl-carrier-protein] dehydratase (n-C6:0) | (R)-3-Hydroxyhexanoyl-[acyl-carrier protein] → H2O + Trans-Hex-2-enoyl-[acyl-carrier protein] | cytosol | 2.3.1.85, 4.2.1.58, 2.3.1.86, 4.2.1.59, 2.3.1.- | CLJU_RS20750 | -
Enoyl-[acyl-carrier-protein] reductase (NADH) (n-C6:0) | H+ + NADH + Trans-Hex-2-enoyl-[acyl-carrier protein] → Hexanoyl-ACP (n-C6:0ACP) + NAD+ | cytosol | 2.3.1.- | CLJU_RS20775 | -
3-oxoacyl-[acyl-carrier-protein] synthase (n-C8:0) | H+ + Hexanoyl-ACP (n-C6:0ACP) + Malonyl-[acyl-carrier protein] → 3-Oxooctanoyl-[acyl-carrier protein] + Acyl carrier protein + CO2 | cytosol | 2.3.1.86 | CLJU_RS20760 | -
3-oxoacyl-[acyl-carrier-protein] reductase (n-C8:0) | 3-Oxooctanoyl-[acyl-carrier protein] + H+ + NADPH ⇌ (R)-3-Hydroxyoctanoyl-[acyl-carrier protein] + NADP+ | cytosol | 2.3.1.86, 2.3.1.-, 2.3.1.85, 1.1.1.100 | CLJU_RS17225 or CLJU_RS20765 | -
3-hydroxyacyl-[acyl-carrier-protein] dehydratase (n-C8:0) | (R)-3-Hydroxyoctanoyl-[acyl-carrier protein] → H2O + Trans-Oct-2-enoyl-[acyl-carrier protein] | cytosol | 2.3.1.85, 4.2.1.58, 2.3.1.86, 4.2.1.61, 4.2.1.59, 2.3.1.- | CLJU_RS20750 | -
Enoyl-[acyl-carrier-protein] reductase (NADH) (n-C8:0) | H+ + NADH + Trans-Oct-2-enoyl-[acyl-carrier protein] → NAD+ + Octanoyl-ACP (n-C8:0ACP) | cytosol | 2.3.1.- | CLJU_RS20775 | -
3-oxoacyl-[acyl-carrier-protein] synthase (n-C10:0) | H+ + Malonyl-[acyl-carrier protein] + Octanoyl-ACP (n-C8:0ACP) → 3-Oxodecanoyl-[acyl-carrier protein] + Acyl carrier protein + CO2 | cytosol | 2.3.1.86 | CLJU_RS20760 | -
3-oxoacyl-[acyl-carrier-protein] reductase (n-C10:0) | 3-Oxodecanoyl-[acyl-carrier protein] + H+ + NADPH ⇌ (R)-3-Hydroxydecanoyl-[acyl-carrier protein] + NADP+ | cytosol | 2.3.1.86, 2.3.1.-, 2.3.1.85, 1.1.1.100 | CLJU_RS17225 or CLJU_RS20765 | -
3-hydroxyacyl-[acyl-carrier-protein] dehydratase (n-C10:0) | (R)-3-Hydroxydecanoyl-[acyl-carrier protein] → H2O + Trans-Dec-2-enoyl-[acyl-carrier protein] | cytosol | 2.3.1.85, 4.2.1.58, 4.2.1.60, 2.3.1.86, 4.2.1.61, 4.2.1.59, 2.3.1.- | CLJU_RS20750 | -
Enoyl-[acyl-carrier-protein] reductase (NADH) (n-C10:0) | H+ + NADH + Trans-Dec-2-enoyl-[acyl-carrier protein] → Decanoyl-ACP (n-C10:0ACP) + NAD+ | cytosol | 2.3.1.- | CLJU_RS20775 | -
3-oxoacyl-[acyl-carrier-protein] synthase (n-C12:0) | Decanoyl-ACP (n-C10:0ACP) + H+ + Malonyl-[acyl-carrier protein] → 3-Oxododecanoyl-[acyl-carrier protein] + Acyl carrier protein + CO2 | cytosol | 2.3.1.86 | CLJU_RS20760 | -
3-oxoacyl-[acyl-carrier-protein] reductase (n-C12:0) | 3-Oxododecanoyl-[acyl-carrier protein] + H+ + NADPH ⇌ (R)-3-Hydroxydodecanoyl-[acyl-carrier protein] + NADP+ | cytosol | 2.3.1.86, 2.3.1.-, 2.3.1.85, 1.1.1.100 | CLJU_RS17225 or CLJU_RS20765 | -
3-hydroxyacyl-[acyl-carrier-protein] dehydratase (n-C12:0) | (R)-3-Hydroxydodecanoyl-[acyl-carrier protein] → H2O + Trans-Dodec-2-enoyl-[acyl-carrier protein] | cytosol | 2.3.1.85, 4.2.1.58, 4.2.1.60, 2.3.1.86, 4.2.1.61, 4.2.1.59, 2.3.1.- | CLJU_RS20750 | -
Enoyl-[acyl-carrier-protein] reductase (NADH) (n-C12:0) | H+ + NADH + Trans-Dodec-2-enoyl-[acyl-carrier protein] → Dodecanoyl-ACP (n-C12:0ACP) + NAD+ | cytosol | 2.3.1.- | CLJU_RS20775 | -
3-oxoacyl-[acyl-carrier-protein] synthase (n-C14:0) | Dodecanoyl-ACP (n-C12:0ACP) + H+ + Malonyl-[acyl-carrier protein] → 3-Oxotetradecanoyl-[acyl-carrier protein] + Acyl carrier protein + CO2 | cytosol | 2.3.1.86 | CLJU_RS20760 | -
3-oxoacyl-[acyl-carrier-protein] reductase (n-C14:0) | 3-Oxotetradecanoyl-[acyl-carrier protein] + H+ + NADPH ⇌ (R)-3-Hydroxytetradecanoyl-[acyl-carrier protein] + NADP+ | cytosol | 2.3.1.86, 2.3.1.-, 2.3.1.85, 1.1.1.100 | CLJU_RS17225 or CLJU_RS20765 | -
3-hydroxyacyl-[acyl-carrier-protein] dehydratase (n-C14:0) | (R)-3-Hydroxytetradecanoyl-[acyl-carrier protein] → H2O + Trans-Tetradec-2-enoyl-[acyl-carrier protein] | cytosol | 2.3.1.85, 2.3.1.86, 4.2.1.61, 4.2.1.59, 2.3.1.- | CLJU_RS20750 | -
Enoyl-[acyl-carrier-protein] reductase (NADH) (n-C14:0) | H+ + NADH + Trans-Tetradec-2-enoyl-[acyl-carrier protein] → Myristoyl-ACP (n-C14:0ACP) + NAD+ | cytosol | 2.3.1.- | CLJU_RS20775 | -
3-oxoacyl-[acyl-carrier-protein] synthase (n-C16:0) | H+ + Malonyl-[acyl-carrier protein] + Myristoyl-ACP (n-C14:0ACP) → 3-Oxohexadecanoyl-[acyl-carrier protein] + Acyl carrier protein + CO2 | cytosol | 2.3.1.86 | CLJU_RS20760 | -
3-oxoacyl-[acyl-carrier-protein] reductase (n-C16:0) | 3-Oxohexadecanoyl-[acyl-carrier protein] + H+ + NADPH ⇌ R-3-hydroxypalmitoyl-[acyl-carrier protein] + NADP+ | cytosol | 2.3.1.86, 2.3.1.-, 2.3.1.85, 1.1.1.100 | CLJU_RS20765 or CLJU_RS17225 | -
3-hydroxyacyl-[acyl-carrier-protein] dehydratase (n-C16:0) | R-3-hydroxypalmitoyl-[acyl-carrier protein] → H2O + Trans-Hexadec-2-enoyl-[acyl-carrier protein] | cytosol | 2.3.1.85, 2.3.1.86, 4.2.1.61, 4.2.1.59, 2.3.1.- | CLJU_RS20750 | -
Enoyl-[acyl-carrier-protein] reductase (NADH) (n-C16:0) | H+ + NADH + Trans-Hexadec-2-enoyl-[acyl-carrier protein] → NAD+ + Palmitoyl-ACP (n-C16:0ACP) | cytosol | 1.3.1.9 | CLJU_RS20775 | -
3-oxoacyl-[acyl-carrier-protein] synthase (n-C18:0) | H+ + Malonyl-[acyl-carrier protein] + Palmitoyl-ACP (n-C16:0ACP) → 3-Oxooctadecanoyl-[acyl-carrier protein] + Acyl carrier protein + CO2 | cytosol | 2.3.1.41 | CLJU_RS20760 | -
3-oxoacyl-[acyl-carrier-protein] reductase (n-C18:0) | 3-Oxooctadecanoyl-[acyl-carrier protein] + H+ + NADPH ⇌ (R)-3-Hydroxyoctadecanoyl-[acyl-carrier protein] + NADP+ | cytosol | 1.1.1.100 | CLJU_RS20765 or CLJU_RS17225 | -
3-hydroxyacyl-[acyl-carrier-protein] dehydratase (n-C18:0) | (R)-3-Hydroxyoctadecanoyl-[acyl-carrier protein] → H2O + Trans-octadec-2-enoyl-[acyl-carrier protein] | cytosol | 4.2.1.61, 4.2.1.-, 2.3.1.- | CLJU_RS20750 | -
Enoyl-[acyl-carrier-protein] reductase (NADH) (n-C18:0) | H+ + NADH + Trans-octadec-2-enoyl-[acyl-carrier protein] → NAD+ + Octadecanoyl-ACP (n-C18:0ACP) | cytosol | 1.3.1.9 | CLJU_RS20775 | -
Trans-2-decenoyl-ACP isomerase | Trans-Dec-2-enoyl-[acyl-carrier protein] ⇌ Cis-dec-3-enoyl-[acyl-carrier protein] (n-C10:1) | cytosol | - | - | -
3-oxoacyl-[acyl-carrier-protein] synthase (n-C12:1) | Cis-dec-3-enoyl-[acyl-carrier protein] (n-C10:1) + H+ + Malonyl-[acyl-carrier protein] → 3-oxo-cis-dodec-5-enoyl-[acyl-carrier protein] + Acyl carrier protein + CO2 | cytosol | 2.3.1.41 | CLJU_RS20760 | -
3-oxoacyl-[acyl-carrier-protein] reductase (n-C12:1) | 3-oxo-cis-dodec-5-enoyl-[acyl-carrier protein] + H+ + NADPH → (R)-3-hydroxy-cis-dodec-5-enoyl-[acyl-carrier protein] + NADP+ | cytosol | 1.1.1.100 | CLJU_RS17225 or CLJU_RS20765 | -
3-hydroxyacyl-[acyl-carrier-protein] dehydratase (n-C12:1) | (R)-3-hydroxy-cis-dodec-5-enoyl-[acyl-carrier protein] → H2O + Trans-3-cis-5-dodecenoyl-[acyl-carrier protein] | cytosol | 4.2.1.61 | CLJU_RS20750 | -
Enoyl-[acyl-carrier-protein] reductase (NADH) (n-C12:1) | H+ + NADH + Trans-3-cis-5-dodecenoyl-[acyl-carrier protein] → Cis-dodec-5-enoyl-[acyl-carrier protein] (n-C12:1) + NAD+ | cytosol | 1.3.1.9 | CLJU_RS20775 | -
3-oxoacyl-[acyl-carrier-protein] synthase (n-C14:1) | Cis-dodec-5-enoyl-[acyl-carrier protein] (n-C12:1) + H+ + Malonyl-[acyl-carrier protein] → 3-oxo-cis-myristol-7-eoyl-[acyl-carrier protein] + Acyl carrier protein + CO2 | cytosol | 2.3.1.41 | CLJU_RS20760 | -
3-oxoacyl-[acyl-carrier-protein] reductase (n-C14:1) | 3-oxo-cis-myristol-7-eoyl-[acyl-carrier protein] + H+ + NADPH → (R)-3-hydroxy-cis-myristol-7-eoyl-[acyl-carrier protein] + NADP+ | cytosol | 1.1.1.100 | CLJU_RS17225 or CLJU_RS20765 | -
3-hydroxyacyl-[acyl-carrier-protein] dehydratase (n-C14:1) | (R)-3-hydroxy-cis-myristol-7-eoyl-[acyl-carrier protein] → H2O + Trans-3-cis-7-myristoleoyl-[acyl-carrier protein] | cytosol | 4.2.1.61 | CLJU_RS20750 | -
Enoyl-[acyl-carrier-protein] reductase (NADH) (n-C14:1) | H+ + NADH + Trans-3-cis-7-myristoleoyl-[acyl-carrier protein] → NAD+ + Cis-tetradec-7-enoyl-[acyl-carrier protein] (n-C14:1) | cytosol | 1.3.1.9 | CLJU_RS20775 | -
Beta-ketoacyl-ACP synthase (2) | Acetyl-CoA + H+ + Malonyl-[acyl-carrier protein] → Acetoacetyl-ACP + CO2 + CoA | cytosol | 2.3.1.180 | CLJU_RS20780 | -